DT-Web Drug Combination Prediction Example
DT-Web: a web-based application for drug-target interaction and drug combination prediction through domain-tuned network-based inference. Salvatore Alaimo, et al. BMC Syst Biol. 2015;9(Suppl 3):S4-S4. PMC4464606, F4

DT-Web Drug Combination Prediction Example. Once the user submits a list of genes, DT-Web calculates, using the pathways stored in the database, a list of possible drugs that indirectly target such genes, using the pipeline described above. When finished, the user will see a list of such drugs, ordered by direct and indirect targets, which can be filtered by selecting an appropriate combination of parameters (either one or more drugs/targets). By selecting a drug or a target, the user will also view an excerpt of the pathway used by the algorithm to compute the prediction. By clicking on a drug the user obtains a list of predicted targets.
